Glycerophospholipid metabolism in Gluconobacter oxydans (strain 621H) (Gluconobacter suboxydans)

Class: Membrane lipid metabolism

Member: Glycerol-3-phosphate dehydrogenase [NAD(P)+], gene gpsA (GOX1880), UniProt Q5FPS8, EC 1.1.1.94
  dihydroxyacetone phosphate + NADH + H(+) => sn-glycerol 3-phosphate + NAD(+) [RHEA:11092]
  dihydroxyacetone phosphate + NADPH + H(+) => sn-glycerol 3-phosphate + NADP(+) [RHEA:11096]
  Location: Cytoplasm
  Evidence for the pathway: by sequence model
